Text mining of the figure suggests these Homo sapiens genes: SHH, ARL13B, PDGFRA, BBS4, BBS1, CC2D2A, CEP290, RPGR, NPHP4, NPHP1, RPGRIP1L, LEF1, CTNNB1

Caption: The known JS-associated proteins are depicted in red and have been shown to localize to the basal body and/or primary cilium in at least some contexts. ARL13B, RPGRIP1L and possibly MKS3, CEP290 and CC2D2A are required for primary cilium/basal body formation or maintenance ,,,,. Direct contact between proteins indicates in vivo or in vitro evidence for physical interactions that are likely cell type and cell cycle dependent. Activation of the SHH signaling pathway (orange) relieves the suppression of SMO activity by PTCH, allowing SMO to enter the cilium and alter the balance of GLI activator and repressor transcription factors to control cell fates in a wide variety of tissues (reviewed in Eggenschwiler and Anderson 2007; Wong and Reiter 2008)., arl13b and rpgrip1l mutations in mice disrupt SHH signaling and cause randomization of left-right asymmetry, neural tube defects and polydactyly., The primary cilium/basal body is required for PDGFα signaling pathway (blue) that is involved in regulation of the cell cycle, cytoskeletal organization and cell migration (reviewed in Andrae et al. 2008; Christensen et al. 2008)., Although the mechanism is unknown, the PC/BB also plays a role in regulating the balance between canonical (green) and non-canonical (black) WNT pathways (reviewed in Clevers 2006; Gerdes and Katsanis 2008).,
Paper: Joubert syndrome: insights into brain development, cilium biology and complex disease. Dan Doherty. Semin Pediatr Neurol. ;16(3):143-154. PMC2804071, F4
Pathway figure: Joubert syndrome: insights into brain development, cilium biology and complex disease
